Transport in an organism that the file does not name
Subsystem of Published model iWZ663, a genome-scale metabolic model of an organism that the file does not name. It holds 145 reactions and 198 genes.
The model file names no subsystems; reactions are grouped by the subsystem or pathway that their identifiers have in BiGG, VMH, KEGG or MetaCyc, so a group may be only a fragment of its pathway.

1. ATP synthase (four protons for one ATP),
   ADP [cytoplasm] + 4 H [extracellular] + PI [cytoplasm] => ATP [cytoplasm] + H2O [cytoplasm] + 3 H [cytoplasm]
   Genes: KVU_0452 and KVU_0453 and KVU_0454 and KVU_0455 and KVU_0456 and KVU_2435 and KVU_2436 and KVU_2437

2. cytochrome bd-I oxidase
   2 H [cytoplasm] + MQL8 [cytoplasm] + 0.5 O2 [cytoplasm] => H2O [cytoplasm] + 2 H [extracellular] + MQN8 [cytoplasm]
   Genes: (KVU_2531 and KVU_2532) or (KVU_2456 and KVU_2532)

3. peptidoglycan subunit synthesis,
   UAAGMDA [cytoplasm] => H [extracellular] + PEPTIDO_eco [extracellular] + UDCPDP [cytoplasm]

4. peptidoglyan subunit crosslinking reaction
   PEPTIDO_eco [extracellular] => DALA [extracellular] + PEPTX [cytoplasm]

5. general L-amino acid ABC transport system (D-ala)
   ATP [cytoplasm] + DALA [extracellular] + H2O [cytoplasm] => ADP [cytoplasm] + DALA [cytoplasm] + H [cytoplasm] + PI [cytoplasm]
   Genes: KVU_2065 and KVU_2067 and KVU_2068 and KVU_2069

6. ammonium transport
   NH3 [extracellular] => NH3 [cytoplasm]
   Genes: KVU_0065

7. shikimate transport via proton symport
   H [extracellular] + SME [extracellular] => H [cytoplasm] + SME [cytoplasm]
   Genes: KVU_0809

8. phosphate transport in/out via proton symporter
   H [cytoplasm] + PI [cytoplasm] <=> H [extracellular] + PI [extracellular]
   Genes: KVU_1298

9. succinate transporter in/out via proton symport
   H [extracellular] + SUCC [extracellular] <=> H [cytoplasm] + SUCC [cytoplasm]
   Genes: KVU_1302

10. fumarate transport in/out via proton symport
   FUM [extracellular] + H [extracellular] <=> FUM [cytoplasm] + H [cytoplasm]
   Genes: KVU_1302

11. L-malate transport in/out via proton symport
   H [extracellular] + MAL [extracellular] <=> H [cytoplasm] + MAL [cytoplasm]
   Genes: KVU_1302

12. benzoate transport via proton symport
   BA [extracellular] + H [extracellular] => BA [cytoplasm] + H [cytoplasm]
   Genes: KVU_1473

13. sulfate transport in via proton symport
   H [extracellular] + SLF [extracellular] => H [cytoplasm] + SLF [cytoplasm]
   Genes: KVU_1340

14. aromatic amino acid exporter
   PHE [extracellular] => PHE [cytoplasm]
   Genes: KVU_1626

15. aromatic amino acid exporter
   TYR [extracellular] => TYR [cytoplasm]
   Genes: KVU_1626

16. aromatic amino acid exporter
   TRP [extracellular] => TRP [cytoplasm]
   Genes: KVU_1626

17. S-adenosyl-L-methionine transport
   SAM [extracellular] => SAM [cytoplasm]

18. sn-Glycerol 3-phosphate ABC transport system
   ATP [cytoplasm] + GL3P [extracellular] + H2O [cytoplasm] => ADP [cytoplasm] + GL3P [cytoplasm] + H [cytoplasm] + PI [cytoplasm]
   Genes: KVU_0554 and KVU_2162 and KVU_2163 and KVU_2164 and KVU_2165

19. alpha-glucoside ABC transport system (maltose)
   ATP [cytoplasm] + H2O [cytoplasm] + MLT [extracellular] => ADP [cytoplasm] + H [cytoplasm] + MLT [cytoplasm] + PI [cytoplasm]
   Genes: KVU_1327 and KVU_1329 and KVU_1330 and KVU_1331

20. alpha-glucoside ABC transport system (trehalose)
   ATP [cytoplasm] + H2O [cytoplasm] + TRE [extracellular] => ADP [cytoplasm] + H [cytoplasm] + PI [cytoplasm] + TRE [cytoplasm]
   Genes: KVU_1327 and KVU_1329 and KVU_1330 and KVU_1331

21. alpha-glucoside ABC transport system (sucrose)
   ATP [cytoplasm] + H2O [cytoplasm] + SUC [extracellular] => ADP [cytoplasm] + H [cytoplasm] + PI [cytoplasm] + SUC [cytoplasm]
   Genes: KVU_1327 and KVU_1329 and KVU_1330 and KVU_1331

22. thiamin ABC transport system
   ATP [cytoplasm] + H2O [cytoplasm] + THME [extracellular] => ADP [cytoplasm] + H [cytoplasm] + PI [cytoplasm] + THME [cytoplasm]
   Genes: KVU_2318 and KVU_2319 and KVU_2320

23. branched-chain amino acid transport system (val)
   ATP [cytoplasm] + H2O [cytoplasm] + VAL [extracellular] => ADP [cytoplasm] + H [cytoplasm] + PI [cytoplasm] + VAL [cytoplasm]
   Genes: (KVU_0846 or KVU_1373 or KVU_1890 or KVU_PB0198) and (KVU_0847 or KVU_1374 or KVU_1888 or KVU_PB0197) and (KVU_0844 or KVU_1375 or KVU_1887) and (KVU_0848 or KVU_1377 or KVU_1885 or KVU_PB0194) and (KVU_0845 or KVU_1376 or KVU_1886 or KVU_PB0195)

24. branched-chain amino acid transport system (leu)
   ATP [cytoplasm] + H2O [cytoplasm] + LEU [extracellular] => ADP [cytoplasm] + H [cytoplasm] + LEU [cytoplasm] + PI [cytoplasm]
   Genes: (KVU_0846 or KVU_1373 or KVU_1890 or KVU_PB0198) and (KVU_0847 or KVU_1374 or KVU_1888 or KVU_PB0197) and (KVU_0844 or KVU_1375 or KVU_1887) and (KVU_0848 or KVU_1377 or KVU_1885 or KVU_PB0194) and (KVU_0845 or KVU_1376 or KVU_1886 or KVU_PB0195)

25. branched-chain amino acid transport system (ile)
   ATP [cytoplasm] + H2O [cytoplasm] + ILE [extracellular] => ADP [cytoplasm] + H [cytoplasm] + ILE [cytoplasm] + PI [cytoplasm]
   Genes: (KVU_0846 or KVU_1373 or KVU_1890 or KVU_PB0198) and (KVU_0847 or KVU_1374 or KVU_1888 or KVU_PB0197) and (KVU_0844 or KVU_1375 or KVU_1887) and (KVU_0848 or KVU_1377 or KVU_1885 or KVU_PB0194) and (KVU_0845 or KVU_1376 or KVU_1886 or KVU_PB0195)

26. branched-chain amino acid transport system (thr)
   ATP [cytoplasm] + H2O [cytoplasm] + THR [extracellular] => ADP [cytoplasm] + H [cytoplasm] + PI [cytoplasm] + THR [cytoplasm]
   Genes: (KVU_0846 or KVU_1373 or KVU_1890 or KVU_PB0198) and (KVU_0847 or KVU_1374 or KVU_1888 or KVU_PB0197) and (KVU_0844 or KVU_1375 or KVU_1887) and (KVU_0848 or KVU_1377 or KVU_1885 or KVU_PB0194) and (KVU_0845 or KVU_1376 or KVU_1886 or KVU_PB0195)

27. branched-chain amino acid transport system (his)
   ATP [cytoplasm] + H2O [cytoplasm] + HIS [extracellular] => ADP [cytoplasm] + HIS [cytoplasm] + H [cytoplasm] + PI [cytoplasm]
   Genes: (KVU_0846 or KVU_1373 or KVU_1890 or KVU_PB0198) and (KVU_0847 or KVU_1374 or KVU_1888 or KVU_PB0197) and (KVU_0844 or KVU_1375 or KVU_1887) and (KVU_0848 or KVU_1377 or KVU_1885 or KVU_PB0194) and (KVU_0845 or KVU_1376 or KVU_1886 or KVU_PB0195)

28. glutathione ABC transport system
   ATP [cytoplasm] + H2O [cytoplasm] + RGT [extracellular] => ADP [cytoplasm] + H [cytoplasm] + PI [cytoplasm] + RGT [cytoplasm]

29. dipeptide transport via ABC system (met-ala)
   ATP [cytoplasm] + H2O [cytoplasm] + METALA [extracellular] => ADP [cytoplasm] + H [cytoplasm] + METALA [cytoplasm] + PI [cytoplasm]
   Genes: KVU_2491 and KVU_2488 and KVU_2487 and KVU_2486 and (KVU_2485 or KVU_PA0086)

30. dipeptide transport via ABC system (gly-asp)
   ATP [cytoplasm] + GLYASPL [extracellular] + H2O [cytoplasm] => ADP [cytoplasm] + GLYASPL [cytoplasm] + H [cytoplasm] + PI [cytoplasm]
   Genes: KVU_2491 and KVU_2488 and KVU_2487 and KVU_2486 and (KVU_2485 or KVU_PA0086)

31. dipeptide transport via ABC system (gly-pro)
   ATP [cytoplasm] + GLYPROL [extracellular] + H2O [cytoplasm] => ADP [cytoplasm] + GLYPROL [cytoplasm] + H [cytoplasm] + PI [cytoplasm]
   Genes: KVU_2491 and KVU_2488 and KVU_2487 and KVU_2486 and (KVU_2485 or KVU_PA0086)

32. dipeptide transport via ABC system (ala-gln)
   ALAGLN [extracellular] + ATP [cytoplasm] + H2O [cytoplasm] => ADP [cytoplasm] + ALAGLN [cytoplasm] + H [cytoplasm] + PI [cytoplasm]
   Genes: KVU_2491 and KVU_2488 and KVU_2487 and KVU_2486 and (KVU_2485 or KVU_PA0086)

33. dipeptide transport via ABC system (ala-glu)
   ALAGLU [extracellular] + ATP [cytoplasm] + H2O [cytoplasm] => ADP [cytoplasm] + ALAGLU [cytoplasm] + H [cytoplasm] + PI [cytoplasm]
   Genes: KVU_2491 and KVU_2488 and KVU_2487 and KVU_2486 and (KVU_2485 or KVU_PA0086)

34. dipeptide transport via ABC system (ala-gly)
   ATP [cytoplasm] + H2O [cytoplasm] + LALAGLY [extracellular] => ADP [cytoplasm] + H [cytoplasm] + LALAGLY [cytoplasm] + PI [cytoplasm]
   Genes: KVU_2491 and KVU_2488 and KVU_2487 and KVU_2486 and (KVU_2485 or KVU_PA0086)

35. dipeptide transport via ABC system (ala-his)
   ALAHIS [extracellular] + ATP [cytoplasm] + H2O [cytoplasm] => ADP [cytoplasm] + ALAHIS [cytoplasm] + H [cytoplasm] + PI [cytoplasm]
   Genes: KVU_2491 and KVU_2488 and KVU_2487 and KVU_2486 and (KVU_2485 or KVU_PA0086)

36. dipeptide transport via ABC system (ala-leu)
   ALALEU [extracellular] + ATP [cytoplasm] + H2O [cytoplasm] => ADP [cytoplasm] + ALALEU [cytoplasm] + H [cytoplasm] + PI [cytoplasm]
   Genes: KVU_2491 and KVU_2488 and KVU_2487 and KVU_2486 and (KVU_2485 or KVU_PA0086)

37. dipeptide transport via ABC system (ala-thr)
   ALATHR [extracellular] + ATP [cytoplasm] + H2O [cytoplasm] => ADP [cytoplasm] + ALATHR [cytoplasm] + H [cytoplasm] + PI [cytoplasm]
   Genes: KVU_2491 and KVU_2488 and KVU_2487 and KVU_2486 and (KVU_2485 or KVU_PA0086)

38. dipeptide transport via ABC system (gly-asn)
   ATP [cytoplasm] + GLYASNL [extracellular] + H2O [cytoplasm] => ADP [cytoplasm] + GLYASNL [cytoplasm] + H [cytoplasm] + PI [cytoplasm]
   Genes: KVU_2491 and KVU_2488 and KVU_2487 and KVU_2486 and (KVU_2485 or KVU_PA0086)

39. dipeptide transport via ABC system (gly-gln)
   ATP [cytoplasm] + GLYGLN [extracellular] + H2O [cytoplasm] => ADP [cytoplasm] + GLYGLN [cytoplasm] + H [cytoplasm] + PI [cytoplasm]
   Genes: KVU_2491 and KVU_2488 and KVU_2487 and KVU_2486 and (KVU_2485 or KVU_PA0086)

40. dipeptide transport via ABC system (gly-cys)
   ATP [cytoplasm] + GLYCYS [extracellular] + H2O [cytoplasm] => ADP [cytoplasm] + GLYCYS [cytoplasm] + H [cytoplasm] + PI [cytoplasm]
   Genes: KVU_2491 and KVU_2488 and KVU_2487 and KVU_2486 and (KVU_2485 or KVU_PA0086)

41. dipeptide transport via ABC system (gly-leu)
   ATP [cytoplasm] + GLYLEU [extracellular] + H2O [cytoplasm] => ADP [cytoplasm] + GLYLEU [cytoplasm] + H [cytoplasm] + PI [cytoplasm]
   Genes: KVU_2491 and KVU_2488 and KVU_2487 and KVU_2486 and (KVU_2485 or KVU_PA0086)

42. dipeptide transport via ABC system (gly-phe)
   ATP [cytoplasm] + GLYPHE [extracellular] + H2O [cytoplasm] => ADP [cytoplasm] + GLYPHE [cytoplasm] + H [cytoplasm] + PI [cytoplasm]
   Genes: KVU_2491 and KVU_2488 and KVU_2487 and KVU_2486 and (KVU_2485 or KVU_PA0086)

43. dipeptide transport via ABC system (gly-tyr)
   ATP [cytoplasm] + GLYTYR [extracellular] + H2O [cytoplasm] => ADP [cytoplasm] + GLYTYR [cytoplasm] + H [cytoplasm] + PI [cytoplasm]
   Genes: KVU_2491 and KVU_2488 and KVU_2487 and KVU_2486 and (KVU_2485 or KVU_PA0086)

44. dipeptide transport via ABC system (ala-asp)
   ALAASP [extracellular] + ATP [cytoplasm] + H2O [cytoplasm] => ADP [cytoplasm] + ALAASP [cytoplasm] + H [cytoplasm] + PI [cytoplasm]
   Genes: KVU_2491 and KVU_2488 and KVU_2487 and KVU_2486 and (KVU_2485 or KVU_PA0086)

45. dipeptide transport via ABC system (gly-glu)
   ATP [cytoplasm] + GLYGLUL [extracellular] + H2O [cytoplasm] => ADP [cytoplasm] + GLYGLUL [cytoplasm] + H [cytoplasm] + PI [cytoplasm]
   Genes: KVU_2491 and KVU_2488 and KVU_2487 and KVU_2486 and (KVU_2485 or KVU_PA0086)

46. dipeptide transport via ABC system (gly-met)
   ATP [cytoplasm] + GLYMET [extracellular] + H2O [cytoplasm] => ADP [cytoplasm] + GLYMET [cytoplasm] + H [cytoplasm] + PI [cytoplasm]
   Genes: KVU_2491 and KVU_2488 and KVU_2487 and KVU_2486 and (KVU_2485 or KVU_PA0086)

47. sulfate ABC transport system
   ATP [cytoplasm] + H2O [cytoplasm] + SLF [extracellular] => ADP [cytoplasm] + H [cytoplasm] + PI [cytoplasm] + SLF [cytoplasm]
   Genes: (KVU_0104 or KVU_1105) and (KVU_0105 or KVU_1109) and (KVU_0106 or KVU_1107) and (KVU_0107 or KVU_1106)

48. thiosulfate ABC transport system
   ATP [cytoplasm] + H2O [cytoplasm] + THJ [extracellular] => ADP [cytoplasm] + H [cytoplasm] + PI [cytoplasm] + THJ [cytoplasm]
   Genes: (KVU_0104 or KVU_1105) and (KVU_0105 or KVU_1109) and (KVU_0106 or KVU_1107) and (KVU_0107 or KVU_1106)

49. phosphate ABC transport system
   ATP [cytoplasm] + H2O [cytoplasm] + PI [extracellular] => ADP [cytoplasm] + H [cytoplasm] + 2 PI [cytoplasm]
   Genes: KVU_1524 and KVU_1525 and KVU_1526 and KVU_1527

50. polar amino acid ABC transport system (ser)
   ATP [cytoplasm] + H2O [cytoplasm] + SER [extracellular] => ADP [cytoplasm] + H [cytoplasm] + PI [cytoplasm] + SER [cytoplasm]
   Genes: ((KVU_0296 or KVU_2497 or KVU_PB0099) and (KVU_0294 or KVU_0295 or KVU_2494 or KVU_2495 or KVU_PB0100 or KVU_PB0101) and (KVU_0297 or KVU_2496)) or (KVU_2065 and KVU_2067 and KVU_2068 and KVU_2069)

51. polar amino acid ABC transport system (tyr)
   ATP [cytoplasm] + H2O [cytoplasm] + TYR [extracellular] => ADP [cytoplasm] + H [cytoplasm] + PI [cytoplasm] + TYR [cytoplasm]
   Genes: ((KVU_0296 or KVU_2497 or KVU_PB0099) and (KVU_0294 or KVU_0295 or KVU_2494 or KVU_2495 or KVU_PB0100 or KVU_PB0101) and (KVU_0297 or KVU_2496)) or (KVU_2065 and KVU_2067 and KVU_2068 and KVU_2069)

52. polar amino acid ABC transport system (gly)
   ATP [cytoplasm] + GLY [extracellular] + H2O [cytoplasm] => ADP [cytoplasm] + GLY [cytoplasm] + H [cytoplasm] + PI [cytoplasm]
   Genes: ((KVU_0296 or KVU_2497 or KVU_PB0099) and (KVU_0294 or KVU_0295 or KVU_2494 or KVU_2495 or KVU_PB0100 or KVU_PB0101) and (KVU_0297 or KVU_2496)) or (KVU_2065 and KVU_2067 and KVU_2068 and KVU_2069) or (KVU_PB0152 and KVU_PB0153 and KVU_PB0154)

53. polar amino acid ABC transport system (asp)
   ASP [extracellular] + ATP [cytoplasm] + H2O [cytoplasm] => ADP [cytoplasm] + ASP [cytoplasm] + H [cytoplasm] + PI [cytoplasm]
   Genes: ((KVU_0296 or KVU_2497 or KVU_PB0099) and (KVU_0294 or KVU_0295 or KVU_2494 or KVU_2495 or KVU_PB0100 or KVU_PB0101) and (KVU_0297 or KVU_2496)) or (KVU_2065 and KVU_2067 and KVU_2068 and KVU_2069)

54. polar amino acid ABC transport system (glu)
   ATP [cytoplasm] + GLU [extracellular] + H2O [cytoplasm] => ADP [cytoplasm] + GLU [cytoplasm] + H [cytoplasm] + PI [cytoplasm]
   Genes: ((KVU_0296 or KVU_2497 or KVU_PB0099) and (KVU_0294 or KVU_0295 or KVU_2494 or KVU_2495 or KVU_PB0100 or KVU_PB0101) and (KVU_0297 or KVU_2496)) or (KVU_2065 and KVU_2067 and KVU_2068 and KVU_2069)

55. polar amino acid ABC transport system (asn)
   ASN [extracellular] + ATP [cytoplasm] + H2O [cytoplasm] => ADP [cytoplasm] + ASN [cytoplasm] + H [cytoplasm] + PI [cytoplasm]
   Genes: ((KVU_0296 or KVU_2497 or KVU_PB0099) and (KVU_0294 or KVU_0295 or KVU_2494 or KVU_2495 or KVU_PB0100 or KVU_PB0101) and (KVU_0297 or KVU_2496)) or (KVU_2065 and KVU_2067 and KVU_2068 and KVU_2069)

56. polar amino acid ABC transport system (gln)
   ATP [cytoplasm] + GLN [extracellular] + H2O [cytoplasm] => ADP [cytoplasm] + GLN [cytoplasm] + H [cytoplasm] + PI [cytoplasm]
   Genes: ((KVU_0296 or KVU_2497 or KVU_PB0099) and (KVU_0294 or KVU_0295 or KVU_2494 or KVU_2495 or KVU_PB0100 or KVU_PB0101) and (KVU_0297 or KVU_2496)) or (KVU_2065 and KVU_2067 and KVU_2068 and KVU_2069)

57. general L-amino acid ABC transport system (pro)
   ATP [cytoplasm] + H2O [cytoplasm] + PRO [extracellular] => ADP [cytoplasm] + H [cytoplasm] + PI [cytoplasm] + PRO [cytoplasm]
   Genes: (KVU_2065 and KVU_2067 and KVU_2068 and KVU_2069) or (KVU_PB0152 and KVU_PB0153 and KVU_PB0154)

58. general L-amino acid ABC transport system (trp)
   ATP [cytoplasm] + H2O [cytoplasm] + TRP [extracellular] => ADP [cytoplasm] + H [cytoplasm] + PI [cytoplasm] + TRP [cytoplasm]
   Genes: KVU_2065 and KVU_2067 and KVU_2068 and KVU_2069

59. general L-amino acid ABC transport system (phe)
   ATP [cytoplasm] + H2O [cytoplasm] + PHE [extracellular] => ADP [cytoplasm] + H [cytoplasm] + PHE [cytoplasm] + PI [cytoplasm]
   Genes: KVU_2065 and KVU_2067 and KVU_2068 and KVU_2069

60. general L-amino acid ABC transport system (ala)
   ALA [extracellular] + ATP [cytoplasm] + H2O [cytoplasm] => ADP [cytoplasm] + ALA [cytoplasm] + H [cytoplasm] + PI [cytoplasm]
   Genes: KVU_2065 and KVU_2067 and KVU_2068 and KVU_2069

61. D-methionine ABC transport system
   ATP [cytoplasm] + H2O [cytoplasm] + MET [extracellular] => ADP [cytoplasm] + H [cytoplasm] + MET [cytoplasm] + PI [cytoplasm]
   Genes: (KVU_0846 or KVU_1373 or KVU_1890 or KVU_PB0198) and (KVU_0847 or KVU_1374 or KVU_1888 or KVU_PB0197) and (KVU_0844 or KVU_1375 or KVU_1887) and (KVU_0848 or KVU_1377 or KVU_1885 or KVU_PB0194) and (KVU_0845 or KVU_1376 or KVU_1886 or KVU_PB0195)

62. D-methionine ABC transport system (D-met)
   ATP [cytoplasm] + DMET [extracellular] + H2O [cytoplasm] => ADP [cytoplasm] + DMET [cytoplasm] + H [cytoplasm] + PI [cytoplasm]
   Genes: (KVU_1069 or KVU_1839) and (KVU_1070 or KVU_1840) and (KVU_1071 or KVU_1738 or KVU_1837)

63. L-methionine S-oxide ABC transport system
   ATP [cytoplasm] + H2O [cytoplasm] + METOX [extracellular] => ADP [cytoplasm] + H [cytoplasm] + METOX [cytoplasm] + PI [cytoplasm]
   Genes: (KVU_1069 or KVU_1839) and (KVU_1070 or KVU_1840) and (KVU_1071 or KVU_1738 or KVU_1837)

64. simple sugar ABC transporter (glucose)
   ATP [cytoplasm] + GLC [extracellular] + H2O [cytoplasm] => ADP [cytoplasm] + GLC [cytoplasm] + H [cytoplasm] + PI [cytoplasm]
   Genes: (KVU_0388 or KVU_2595) and (KVU_0386 or KVU_0574 or KVU_2593 or KVU_2594) and (KVU_0489 or KVU_2592)

65. simple sugar ABC transporter (fructose)
   ATP [cytoplasm] + FRU [extracellular] + H2O [cytoplasm] => ADP [cytoplasm] + FRU [cytoplasm] + H [cytoplasm] + PI [cytoplasm]
   Genes: (KVU_0388 or KVU_2595) and (KVU_0386 or KVU_0574 or KVU_2593 or KVU_2594) and (KVU_0489 or KVU_2592)

66. simple sugar ABC transporter (sorbose)
   ATP [cytoplasm] + H2O [cytoplasm] + SOR [extracellular] => ADP [cytoplasm] + H [cytoplasm] + PI [cytoplasm] + SOR [cytoplasm]
   Genes: (KVU_0388 or KVU_2595) and (KVU_0386 or KVU_0574 or KVU_2593 or KVU_2594) and (KVU_0489 or KVU_2592)

67. simple sugar ABC transporter (lactose)
   ATP [cytoplasm] + H2O [cytoplasm] + LAC [extracellular] => ADP [cytoplasm] + H [cytoplasm] + LAC [cytoplasm] + PI [cytoplasm]
   Genes: (KVU_0388 or KVU_2595) and (KVU_0386 or KVU_0574 or KVU_2593 or KVU_2594) and (KVU_0489 or KVU_2592)

68. simple sugar ABC transporter (mannose)
   ATP [cytoplasm] + H2O [cytoplasm] + MAN [extracellular] => ADP [cytoplasm] + H [cytoplasm] + MAN [cytoplasm] + PI [cytoplasm]
   Genes: (KVU_0388 or KVU_2595) and (KVU_0386 or KVU_0574 or KVU_2593 or KVU_2594) and (KVU_0489 or KVU_2592)

69. simple sugar ABC transporter (mannitol)
   ATP [cytoplasm] + H2O [cytoplasm] + MNT [extracellular] => ADP [cytoplasm] + H [cytoplasm] + MNT [cytoplasm] + PI [cytoplasm]
   Genes: (KVU_0388 or KVU_2595) and (KVU_0386 or KVU_0574 or KVU_2593 or KVU_2594) and (KVU_0489 or KVU_2592)

70. simple sugar ABC transporter (gulose)
   ATP [cytoplasm] + GUL [extracellular] + H2O [cytoplasm] => ADP [cytoplasm] + GUL [cytoplasm] + H [cytoplasm] + PI [cytoplasm]
   Genes: (KVU_0388 or KVU_2595) and (KVU_0386 or KVU_0574 or KVU_2593 or KVU_2594) and (KVU_0489 or KVU_2592)

71. simple sugar ABC transporter (galatose)
   ATP [cytoplasm] + GAL [extracellular] + H2O [cytoplasm] => ADP [cytoplasm] + GAL [cytoplasm] + H [cytoplasm] + PI [cytoplasm]
   Genes: (KVU_0388 or KVU_2595) and (KVU_0386 or KVU_0574 or KVU_2593 or KVU_2594) and (KVU_0489 or KVU_2592)

72. simple sugar ABC transporter (xylulose)
   ATP [cytoplasm] + H2O [cytoplasm] + XUL [extracellular] => ADP [cytoplasm] + H [cytoplasm] + PI [cytoplasm] + XUL [cytoplasm]
   Genes: (KVU_0388 or KVU_2595) and (KVU_0386 or KVU_0574 or KVU_2593 or KVU_2594) and (KVU_0489 or KVU_2592)

73. simple sugar ABC transporter (rhamnose)
   ATP [cytoplasm] + H2O [cytoplasm] + RHA [extracellular] => ADP [cytoplasm] + H [cytoplasm] + PI [cytoplasm] + RHA [cytoplasm]
   Genes: (KVU_0388 or KVU_2595) and (KVU_0386 or KVU_0574 or KVU_2593 or KVU_2594) and (KVU_0489 or KVU_2592)

74. simple sugar ABC transporter (arabinose)
   ATP [cytoplasm] + H2O [cytoplasm] + LARAB [extracellular] => ADP [cytoplasm] + H [cytoplasm] + LARAB [cytoplasm] + PI [cytoplasm]
   Genes: (KVU_0388 or KVU_2595) and (KVU_0386 or KVU_0574 or KVU_2593 or KVU_2594) and (KVU_0489 or KVU_2592)

75. simple sugar ABC transporter (ribose)
   ATP [cytoplasm] + H2O [cytoplasm] + RIB [extracellular] => ADP [cytoplasm] + H [cytoplasm] + PI [cytoplasm] + RIB [cytoplasm]
   Genes: (KVU_0388 or KVU_2595) and (KVU_0386 or KVU_0574 or KVU_2593 or KVU_2594) and (KVU_0489 or KVU_2592)

76. simple sugar ABC transporter (deoxyribose)
   ATP [cytoplasm] + DRIB [extracellular] + H2O [cytoplasm] => ADP [cytoplasm] + DRIB [cytoplasm] + H [cytoplasm] + PI [cytoplasm]
   Genes: (KVU_0388 or KVU_2595) and (KVU_0386 or KVU_0574 or KVU_2593 or KVU_2594) and (KVU_0489 or KVU_2592)

77. multiple sugar ABC transport system (lactose)
   ATP [cytoplasm] + H2O [cytoplasm] + LACTOSE [extracellular] => ADP [cytoplasm] + H [cytoplasm] + LACTOSE [cytoplasm] + PI [cytoplasm]
   Genes: (KVU_0080 or KVU_1389 or KVU_1644 or KVU_PA0221) and (KVU_0077 or KVU_1358 or KVU_1387 or KVU_1641 or KVU_2005 or KVU_PA0219) and (KVU_0078 or KVU_1357 or KVU_1388 or KVU_1642 or KVU_2004 or KVU_PA0220) and (KVU_0076 or KVU_0557 or KVU_1359 or KVU_1640 or KVU_2006 or KVU_PA0218)

78. multiple sugar ABC transport system (cellobiose)
   ATP [cytoplasm] + CELLOB [extracellular] + H2O [cytoplasm] => ADP [cytoplasm] + CELLOB [cytoplasm] + H [cytoplasm] + PI [cytoplasm]
   Genes: (KVU_0080 or KVU_1389 or KVU_1644 or KVU_PA0221) and (KVU_0077 or KVU_1358 or KVU_1387 or KVU_1641 or KVU_2005 or KVU_PA0219) and (KVU_0078 or KVU_1357 or KVU_1388 or KVU_1642 or KVU_2004 or KVU_PA0220) and (KVU_0076 or KVU_0557 or KVU_1359 or KVU_1640 or KVU_2006 or KVU_PA0218)

79. multiple sugar ABC transport system (raffinose)
   ATP [cytoplasm] + H2O [cytoplasm] + RAF [extracellular] => ADP [cytoplasm] + H [cytoplasm] + PI [cytoplasm] + RAF [cytoplasm]
   Genes: (KVU_0080 or KVU_1389 or KVU_1644 or KVU_PA0221) and (KVU_0077 or KVU_1358 or KVU_1387 or KVU_1641 or KVU_2005 or KVU_PA0219) and (KVU_0078 or KVU_1357 or KVU_1388 or KVU_1642 or KVU_2004 or KVU_PA0220) and (KVU_0076 or KVU_0557 or KVU_1359 or KVU_1640 or KVU_2006 or KVU_PA0218)

80. multiple sugar ABC transport system (inositol)
   ATP [cytoplasm] + H2O [cytoplasm] + MYOI [extracellular] => ADP [cytoplasm] + H [cytoplasm] + MYOI [cytoplasm] + PI [cytoplasm]
   Genes: (KVU_0080 or KVU_1389 or KVU_1644 or KVU_PA0221) and (KVU_0077 or KVU_1358 or KVU_1387 or KVU_1641 or KVU_2005 or KVU_PA0219) and (KVU_0078 or KVU_1357 or KVU_1388 or KVU_1642 or KVU_2004 or KVU_PA0220) and (KVU_0076 or KVU_0557 or KVU_1359 or KVU_1640 or KVU_2006 or KVU_PA0218)

81. multiple sugar ABC transport system (chitobiose)
   ATP [cytoplasm] + CHIB [extracellular] + H2O [cytoplasm] => ADP [cytoplasm] + CHIB [cytoplasm] + H [cytoplasm] + PI [cytoplasm]
   Genes: (KVU_0080 or KVU_1389 or KVU_1644 or KVU_PA0221) and (KVU_0077 or KVU_1358 or KVU_1387 or KVU_1641 or KVU_2005 or KVU_PA0219) and (KVU_0078 or KVU_1357 or KVU_1388 or KVU_1642 or KVU_2004 or KVU_PA0220) and (KVU_0076 or KVU_0557 or KVU_1359 or KVU_1640 or KVU_2006 or KVU_PA0218)

82. multiple sugar ABC transport system (iditol)
   ATP [cytoplasm] + H2O [cytoplasm] + IDTOL [extracellular] => ADP [cytoplasm] + H [cytoplasm] + IDTOL [cytoplasm] + PI [cytoplasm]
   Genes: (KVU_0080 or KVU_1389 or KVU_1644 or KVU_PA0221) and (KVU_0077 or KVU_1358 or KVU_1387 or KVU_1641 or KVU_2005 or KVU_PA0219) and (KVU_0078 or KVU_1357 or KVU_1388 or KVU_1642 or KVU_2004 or KVU_PA0220) and (KVU_0076 or KVU_0557 or KVU_1359 or KVU_1640 or KVU_2006 or KVU_PA0218)

83. multiple sugar ABC transport system (sorbitol)
   ATP [cytoplasm] + H2O [cytoplasm] + SOT [extracellular] => ADP [cytoplasm] + H [cytoplasm] + PI [cytoplasm] + SOT [cytoplasm]
   Genes: (KVU_0080 or KVU_1389 or KVU_1644 or KVU_PA0221) and (KVU_0077 or KVU_1358 or KVU_1387 or KVU_1641 or KVU_2005 or KVU_PA0219) and (KVU_0078 or KVU_1357 or KVU_1388 or KVU_1642 or KVU_2004 or KVU_PA0220) and (KVU_0076 or KVU_0557 or KVU_1359 or KVU_1640 or KVU_2006 or KVU_PA0218)

84. iron ABC transport system
   ATP [cytoplasm] + FE2 [extracellular] + H2O [cytoplasm] => ADP [cytoplasm] + FE2 [cytoplasm] + H [cytoplasm] + PI [cytoplasm]
   Genes: KVU_2155 and KVU_2156 and KVU_2157 and KVU_2158

85. iron(2+) transport
   FE2 [extracellular] <=> FE2 [cytoplasm]

86. putrescine ABC transport system
   ATP [cytoplasm] + H2O [cytoplasm] + PTRSC [extracellular] => ADP [cytoplasm] + H [cytoplasm] + PI [cytoplasm] + PTRSC [cytoplasm]
   Genes: (KVU_0211 or KVU_1078) and (KVU_0210 or KVU_0827 or KVU_1160) and KVU_0213 and KVU_2410

87. spermidine ABC transport system
   ATP [cytoplasm] + H2O [cytoplasm] + SPRMD [extracellular] => ADP [cytoplasm] + H [cytoplasm] + PI [cytoplasm] + SPRMD [cytoplasm]
   Genes: (KVU_0211 or KVU_1078) and (KVU_0210 or KVU_0827 or KVU_1160) and KVU_0213 and KVU_2410

88. glycine betaine/proline ABC transport system
   ATP [cytoplasm] + CHO [extracellular] + H2O [cytoplasm] => ADP [cytoplasm] + CHO [cytoplasm] + H [cytoplasm] + PI [cytoplasm]
   Genes: (KVU_PB0152 and KVU_PB0153 and KVU_PB0154) or (KVU_PA0117 and (KVU_PA0119 or KVU_PA0120) and KVU_PA0121)

89. choline transport in/out via proton symport
   CHO [extracellular] + H [extracellular] <=> CHO [cytoplasm] + H [cytoplasm]
   Genes: KVU_PA0175

90. sulfonate/nitrate/taurine transport system
   ATP [cytoplasm] + H2O [cytoplasm] + HCO3 [extracellular] => ADP [cytoplasm] + HCO3 [cytoplasm] + H [cytoplasm] + PI [cytoplasm]
   Genes: (KVU_0096 or KVU_0526 or KVU_0907 or KVU_1059 or KVU_1135 or KVU_1290 or KVU_1324 or KVU_PA0141 or KVU_PA0170) and (KVU_0098 or KVU_0524 or KVU_0525 or KVU_0911 or KVU_1057 or KVU_1133 or KVU_1292 or KVU_1323 or KVU_1634 or KVU_PA0143 or KVU_PA0173) and (KVU_0097 or KVU_0523 or KVU_1056 or KVU_1134 or KVU_1291 or KVU_1322 or KVU_1536 or KVU_1633 or KVU_PA0142 or KVU_PA0172)

91. biotin ABC transport system
   ATP [cytoplasm] + BT [extracellular] + H2O [cytoplasm] => ADP [cytoplasm] + BT [cytoplasm] + H [cytoplasm] + PI [cytoplasm]
   Genes: KVU_0534 and KVU_0920

92. heme ABC transport system
   ATP [cytoplasm] + H2O [cytoplasm] + HEME [cytoplasm] => ADP [cytoplasm] + HEME [extracellular] + H [cytoplasm] + PI [cytoplasm]
   Genes: KVU_0864 and KVU_0865 and KVU_0866

93. glucuronate transport
   GLCUNT [extracellular] <=> GLCUNT [cytoplasm]

94. 2-keto-l-gulonic acid transport
   2KLG [cytoplasm] <=> 2KLG [extracellular]

95. glycerol transport
   GL [extracellular] <=> GL [cytoplasm]

96. pyruvate tranport
   PYR [extracellular] <=> PYR [cytoplasm]

97. biotin transport (bioY)
   BT [extracellular] => BT [cytoplasm]
   Genes: KVU_0534 or KVU_0920

98. thiamin transport
   THDP [extracellular] => THDP [cytoplasm]

99. NMN permease
   NMN [extracellular] <=> NMN [cytoplasm]

100. CO2 transport via diffusion
   CO2 [extracellular] <=> CO2 [cytoplasm]

101. O2 transport via diffusion
   O2 [extracellular] <=> O2 [cytoplasm]

102. ethanol transport via diffusion
   ETOL [cytoplasm] <=> ETOL [extracellular]

103. acetaldehyde transport via diffusion
   ACAL [cytoplasm] <=> ACAL [extracellular]

104. formate transport via diffusion
   FOR [extracellular] <=> FOR [cytoplasm]

105. urea transport via diffusion
   UREA [extracellular] <=> UREA [cytoplasm]

106. urate transport
   URATE [extracellular] <=> URATE [cytoplasm]

107. H2O transport via diffusion
   H2O [extracellular] <=> H2O [cytoplasm]

108. Ubiquinone-8 transport
   Q8 [extracellular] <=> Q8 [cytoplasm]

109. NADH-quinone oxidoreductase (ubiquinone-8 & 3.5 protons)
   4.5 H [cytoplasm] + NADH [cytoplasm] + Q8 [cytoplasm] => 3.5 H [extracellular] + NAD [cytoplasm] + Q8H2 [cytoplasm]
   Genes: KVU_1810 and KVU_1811 and KVU_1812 and KVU_1813 and KVU_1814 and KVU_1815 and KVU_1816 and KVU_1817 and KVU_1819 and KVU_1821 and KVU_1823 and KVU_1824 and KVU_1825 and KVU_1826

110. ubiquinol-cytochrome c reductase
   2 FERI [cytoplasm] + Q8H2 [cytoplasm] => 2 FERO [cytoplasm] + 2 H [extracellular] + Q8 [cytoplasm]
   Genes: KVU_2317 and peg.2646 and peg.2647

111. cytochrome-c oxidase
   2 FERO [cytoplasm] + 4 H [cytoplasm] + 0.5 O2 [cytoplasm] => 2 FERI [cytoplasm] + H2O [cytoplasm] + 2 H [extracellular]
   Genes: (KVU_0230 or KVU_1969) and (KVU_0229 or KVU_0307) and KVU_0311

112. cytochrome bd-I oxidase
   2 H [cytoplasm] + 0.5 O2 [cytoplasm] + Q8H2 [cytoplasm] => H2O [cytoplasm] + 2 H [extracellular] + Q8 [cytoplasm]
   Genes: (KVU_2531 and KVU_2532) or (KVU_2456 and KVU_2532)

113. tetrahydrofolic acid transport
   THF [extracellular] <=> THF [cytoplasm]

114. dihydrofolic acid transport
   DHF [extracellular] <=> DHF [cytoplasm]

115. 5-formyltetrahydrofolic acid transport
   5FTHF [extracellular] <=> 5FTHF [cytoplasm]

116. 5-methyltetrahydrofolic acid transport
   MTHF [extracellular] <=> MTHF [cytoplasm]

117. CDP-ethanolamine transport
   CDPETN [extracellular] <=> CDPETN [cytoplasm]

118. heme o transport
   HEMEO [extracellular] <=> HEMEO [cytoplasm]

119. pyridoxine transport
   PDXI [extracellular] <=> PDXI [cytoplasm]

120. propionic acid transport
   PROP [extracellular] <=> PROP [cytoplasm]

121. (-)-ureidoglycolic acid transport
   UGC [extracellular] <=> UGC [cytoplasm]

122. CDP-glycerol transport
   CDPGL [extracellular] <=> CDPGL [cytoplasm]

123. cytosine transport
   CYTS [extracellular] <=> CYTS [cytoplasm]

124. sulfurous acid transport
   H2SO3 [extracellular] <=> H2SO3 [cytoplasm]

125. pyridoxine transport
   PROGLY [extracellular] <=> PROGLY [cytoplasm]

126. nicotinic acid transport
   NICA [extracellular] <=> NICA [cytoplasm]

127. 4-hydroxybenzoate transport
   4HBZ [extracellular] <=> 4HBZ [cytoplasm]

128. N-acetyl-D-glucosamine transport
   NAG [extracellular] <=> NAG [cytoplasm]

129. xanthine transport
   XAN [extracellular] <=> XAN [cytoplasm]

130. thymine transport
   THY [extracellular] <=> THY [cytoplasm]

131. adenine transport
   AD [extracellular] <=> AD [cytoplasm]

132. guanine transport
   GN [extracellular] <=> GN [cytoplasm]

133. uracil transport
   URA [extracellular] <=> URA [cytoplasm]

134. vitanmin C transport
   LAA [cytoplasm] <=> LAA [extracellular]

135. ACP transport
   ACP [extracellular] <=> ACP [cytoplasm]

136. COA transport
   COA [extracellular] <=> COA [cytoplasm]

137. pantothenate transport
   PNTO [extracellular] <=> PNTO [cytoplasm]

138. riboflavin transport
   RIBFLAV [extracellular] <=> RIBFLAV [cytoplasm]

139. pyrroloquinoline quinone transport
   PQQ [extracellular] <=> PQQ [cytoplasm]

140. arginine transport via proton antiport
   ARG [cytoplasm] + H [extracellular] => ARG [extracellular] + H [cytoplasm]
   Genes: KVU_2066

141. polar amino acid ABC transport system (arg)
   ARG [extracellular] + ATP [cytoplasm] + H2O [cytoplasm] => ADP [cytoplasm] + ARG [cytoplasm] + H [cytoplasm] + PI [cytoplasm]
   Genes: ((KVU_0296 or KVU_2497 or KVU_PB0099) and (KVU_0294 or KVU_0295 or KVU_2494 or KVU_2495 or KVU_PB0100 or KVU_PB0101) and (KVU_0297 or KVU_2496)) or (KVU_2065 and KVU_2067 and KVU_2068 and KVU_2069)

142. L-lysine transport out via proton antiport reversible
   H [extracellular] + LYS [cytoplasm] <=> H [cytoplasm] + LYS [extracellular]
   Genes: KVU_2066 or KVU_1474

143. polar amino acid ABC transport system (lys)
   ATP [cytoplasm] + H2O [cytoplasm] + LYS [extracellular] => ADP [cytoplasm] + H [cytoplasm] + LYS [cytoplasm] + PI [cytoplasm]
   Genes: ((KVU_0296 or KVU_2497 or KVU_PB0099) and (KVU_0294 or KVU_0295 or KVU_2494 or KVU_2495 or KVU_PB0100 or KVU_PB0101) and (KVU_0297 or KVU_2496)) or (KVU_2065 and KVU_2067 and KVU_2068 and KVU_2069)

144. cysteine transport via proton antiport
   CYS [cytoplasm] + H [extracellular] => CYS [extracellular] + H [cytoplasm]
   Genes: KVU_1474 or KVU_2348

145. polar amino acid ABC transport system (cys)
   ATP [cytoplasm] + CYS [extracellular] + H2O [cytoplasm] => ADP [cytoplasm] + CYS [cytoplasm] + H [cytoplasm] + PI [cytoplasm]
   Genes: ((KVU_0296 or KVU_2497 or KVU_PB0099) and (KVU_0294 or KVU_0295 or KVU_2494 or KVU_2495 or KVU_PB0100 or KVU_PB0101) and (KVU_0297 or KVU_2496)) or (KVU_2065 and KVU_2067 and KVU_2068 and KVU_2069)